# Dendritic cells
Organism: Homo sapiens
Source: UniProt tissue, tissue

Members (64):
ABCB9, ADGRE5, AHCYL1, ARHGAP45, BST2, BTN3A1, CARD9, CCDC134, CD1A, CD1E, CD209, CD274, CD300A, CD4, CD80, CD84, CLEC12A, CLEC16A, CLEC1A, CLEC4A, CLEC5A, CLEC6A, CLEC7A, CLIP1, DCANP1, DHRS2, HAVCR2, HHLA2, HLA-DRA, HLA-DRB1, HLA-DRB3, HMSD, HRH4, IL23R, KIDINS220, LAIR1, LAMP3, LILRA2, LILRB4, MARCHF1, MIR155HG, NDRG2, NLRP3, NOD2, NSRP1, PDE4A, PLEKHF2, PTPN22, PVRIG, RFTN1
RNF114, RNF182, SIRPB1, SLAMF1, STMP1, TAP1, TASL, TLR3, TLR4, TNFSF13B, TREM1, TREM2, UBTD2, VTCN1